MNXR181956: aldehyde dehydrogenase [NAD(P)+]

Reaction: NADH + (R)-lactate = methylglyoxal + NAD(+) + H2O
Not balanced or not checked.
Compounds:
- NADH (MNXM10; chebi:57945), C21H27N7O14P2, charge -2, SMILES NC(=O)C1=CN([C@@H]2O[C@H](COP(=O)([O-])OP(=O)([O-])OC[C@H]3O[C@@H](N4C=NC5=C4N=CN=C5N)[C@H](O)[C@@H]3O)[C@@H](O)[C@H]2O)C=CC1
- (R)-lactate (MNXM1371362; chebi:16004), C3H5O3, charge -1, SMILES C[C@@H](O)C(=O)[O-]
- methylglyoxal (MNXM310; chebi:17158), C3H4O2, charge 0, SMILES CC(=O)C=O
- NAD(+) (MNXM8; chebi:57540), C21H26N7O14P2, charge -1, SMILES NC(=O)C1=CC=C[N+]([C@@H]2O[C@H](COP(=O)([O-])OP(=O)([O-])OC[C@H]3O[C@@H](N4C=NC5=C4N=CN=C5N)[C@H](O)[C@@H]3O)[C@@H](O)[C@H]2O)=C1
- H2O (WATER; mnx:WATER), H2O, charge 0, SMILES [H]O[H]
EC numbers: 1.2.1.3 (aldehyde dehydrogenase (NAD(+))); 1.2.1.5 (aldehyde dehydrogenase [NAD(P)(+)])

The same reaction in each source database:
- ModelSEED rxn36647 (aldehyde dehydrogenase [NAD(P)+]; ALDEHYDE DEHYDROGENASE; ALDEHYDE-DEHYDROGENASE-NADORNOP+-RXN.c.metaexp.D-LACTATE_METHYL-GLYOXAL_NAD_NADH; ALDH; Aldehyde dehydrogenase (NAD+); aldehyde:NAD(P)+ oxidoreductase): H2O + NAD + 2-Oxopropanal = NADH + D-Lactate
- ModelSEED rxn38860 (ALDEHYDE DEHYDROGENASE; ALDH; ALDHDEHYDROG-RXN.m.chlamyexp.D-LACTATE_METHYL-GLYOXAL; Aldehyde dehydrogenase (NAD+); aldehyde dehydrogenase [NAD(P)+]; aldehyde:NAD(P)+ oxidoreductase): H2O + NAD + 2-Oxopropanal = NADH + D-Lactate
